Regulator: SNTA1
Type: protein
Organism: Homo sapiens
Identifier: Q13424
Protein name: Alpha-1-syntrophin

Targets:
1. SNTA1 is a component of DGC (complex). PMID 15117830
2. SNTA1 up-regulates NOS1 by relocalization. PMID 12456711